Caption: Biosynthetic pathway from EPA to DHA via DPA. 24:5, n-3, tetracosapentaenoic acid; 24:6, n-3, tetracosahexaenoic acid.
Paper: Divergent shifts in lipid mediator profile following supplementation with n-3 docosapentaenoic acid and eicosapentaenoic acid. James F. Markworth, et al. FASEB J. 2016 Nov;30(11):3714-3725. PMC5067251, F1
Pathway figure: Biosynthetic pathway from EPA to DHA via DPA
